Caption: Phosphorylated glucose enters either the glycogen synthetic pathway or is further converted to fructose-6-phosphate by glucose-6-phosphate isomerase. The majority of fructose-6-phosphate is channeled to glycolysis. Less than 5% of glucose uptake is ultimately channeled to a unique accessory pathway for glucose metabolism, the hexosamine biosynthetic pathway (HBP). This pathway begins with the rate-limiting enzyme, L-glutamine:D-fructose-6-phosphate amidotransferase (GFAT), followed by acetylation of gluocsamine-6-phosphate by glucosamine-6-phosphate acetyltransferase (Emeg32) to N-acetylglucosamine-6-phosphate (GlcNAc-6-P). Next are two reversible reactions: the conversion of GlcNAc-6-P to GlcNAc-1-P by phosphate-acetylglucosamine mutase and then the formation uridine diphosphate-GlcNAc (UDP-GlcNAc) by UDP-GlcNAc pyrophosphorylase. This high-energy molecule serves as the monosaccharide donor for the post-translational modification by O-GlcNAc transferase (OGT). O-GlcNAcase (OGA) removes O-GlcNAc modification from proteins.
Paper: O-GlcNAc Signaling in the Cardiovascular System. Gladys A. Ngoh, et al. Circ Res. ;107(2):171-185. PMC2919351, F1
Pathway figure: O-GlcNAc Signaling in the Cardiovascular System
